Vsx2 (visual system homeobox 2)
Mus musculus, TRRUST v2

Content: regulatory links found by sentence-based text mining and checked by hand

Activated targets (1):
- Nes (nestin): PMID 15893976

Repressed targets (1):
- Mitf (melanogenesis associated transcription factor): PMID 15576400

Targets, direction not stated (1):
- Vsx1 (visual system homeobox 1): PMID 17919464
